Group 10 secretory phospholipase A2 (gene PLA2G10, UniProt Q9QXX3, HMDBP12173); also called Group X secretory phospholipase A2, Phosphatidylcholine 2-acylhydrolase 10, GX sPLA2, sPLA2-X

Organism: Mus musculus
EC: 3.1.1.4
Specific function: Secretory calcium-dependent phospholipase A2 that primarily targets extracellular phospholipids. Hydrolyzes the ester bond of the fatty acyl group attached at sn-2 position of phospholipids with preference for phosphatidylcholines and phosphatidylglycerols over phosphatidylethanolamines. Preferentially releases sn-2 omega-6 and omega-3 polyunsaturated fatty acyl (PUFA) chains over saturated fatty acyls (PubMed:12359733, PubMed:10531313). Contributes to phospholipid remodeling of very low-density lipoprotein (VLDL), low-density lipoprotein (LDL) and high-density lipoprotein (HDL) particles (By similarity). Hydrolyzes LDL phospholipids releasing unsaturated fatty acids that regulate macrophage differentiation toward foam cells (By similarity). Efficiently hydrolyzes and inactivates PAF, a potent lipid mediator present in oxidized LDL (By similarity). May act in an autocrine and paracrine manner. Secreted by lung epithelium, targets membrane phospholipids of infiltrating eosinophils, releasing arachidonate and boosting eicosanoid and cysteinyl leukotriene synthesis involved in airway inflammatory response (PubMed:29093264, PubMed:17403936). Secreted by gut epithelium, hydrolyzes dietary and biliary phosphatidylcholines in the gastrointestinal lumen, thereby regulating adipogenesis and body weight (PubMed:21266581). Plays a stem cell regulator role in colon epithelium. Within intracellular compartment, mediates Paneth-like cell differentiation and its stem cell supporting functions by inhibiting Wnt signaling pathway in intestinal stem cell (ISC). Secreted in the intestinal lumen upon inflammation, acts in an autocrine way and promotes prostaglandin E2 synthesis that stimulates the Wnt signaling pathway in ISCs and tissue regeneration (PubMed:27292189). May participate in hair follicle morphogenesis by regulating phosphatidylethanolamines metabolism at the outermost epithelial layer and facilitating melanin synthesis (PubMed:21266583). By generating lysophosphatidylcholines (LPCs) at sperm acrosome controls sperm cell capacitation, acrosome reaction and overall fertility (PubMed:20424324, PubMed:21266581). May promote neurite outgrowth in neuron fibers involved in nociception (PubMed:21266581). Contributes to lipid remodeling of cellular membranes and generation of lipid mediators involved in pathogen clearance. Cleaves sn-2 fatty acyl chains of phosphatidylglycerols and phosphatidylethanolamines, which are major components of membrane phospholipids in bacteria (PubMed:12359733). Displays bactericidal activity against Gram-positive bacteria by directly hydrolyzing phospholipids of the bacterial membrane (PubMed:11694541). In pulmonary epithelium, may contribute to host defense response against adenoviral infection. Prevents adenovirus entry into host cells by hydrolyzing host cell plasma membrane, releasing C16:0 LPCs that inhibit virus-mediated membrane fusion and viral infection. Likely prevents adenoviral entry into the endosomes of host cells (By similarity). May play a role in maturation and activation of innate immune cells including macrophages, group 2 innate lymphoid cells and mast cells (PubMed:29093264).
Domains: Phospholip_A2_1 (PF00068)

Reactions
Phosphatidylcholine + Water = 1-acylglycerophosphocholine + a carboxylate (experimental data)
Phosphatidylcholine + Water = 1-Acyl-sn-glycero-3-phosphocholine + Fatty acid (experimental data; R01315)
Phosphatidylcholine + Water = 1-Acyl-sn-glycero-3-phosphocholine + Arachidonic acid (experimental data; R01317)
Phosphatidylethanolamine + Water = 1-Acyl-sn-glycero-3-phosphoethanolamine + Fatty acid (experimental data; R02053)
Phosphatidylcholine + Water = 1-Acyl-sn-glycero-3-phosphocholine + Linoleic acid (experimental data; R07064)
O-1-Alk-1-enyl-2-acyl-sn-glycero-3-phosphoethanolamine + Water = 1-(1-Alkenyl)-sn-glycero-3-phosphoethanolamine + Carboxylate (experimental data; R07379)
1-Radyl-2-acyl-sn-glycero-3-phosphocholine + Water = 1-Organyl-2-lyso-sn-glycero-3-phosphocholine + Carboxylate (experimental data; R07387)
Phosphatidylcholine + Water = 1-Acyl-sn-glycero-3-phosphocholine + alpha-Linolenic acid (experimental data; R07859)

Associated metabolites
1-O-Hexadecyl-sn-glycero-3-phosphocholine; Cysteinyl

Pathways
alpha-Linolenic acid metabolism (map00592); Arachidonic acid metabolism (map00590); Ether lipid metabolism (map00565); Fat digestion and absorption (map04975); Glycerophospholipid metabolism (map00564); Linoleic acid metabolism (map00591); Pancreatic secretion (map04972); Ras signaling pathway (map04014); Vascular smooth muscle contraction (map04270)

Gene Ontology
Biological process: negative regulation of inflammatory response; defense response to virus; phospholipid metabolic process; cholesterol homeostasis; hair follicle morphogenesis; production of molecular mediator involved in inflammatory response; fertilization; negative regulation of sequence-specific DNA binding transcription factor activity; phosphatidylcholine catabolic process; erythrocyte maturation; axon guidance; prostaglandin biosynthetic process; low-density lipoprotein particle remodeling; regulation of macrophage activation; arachidonic acid secretion; lysophospholipid transport; negative regulation of cholesterol efflux; positive regulation of arachidonic acid secretion; positive regulation of cellular protein metabolic process; positive regulation of lipid storage; positive regulation of prostaglandin secretion; phosphatidylcholine metabolic process; positive regulation of acrosome reaction; phosphatidic acid metabolic process; cellular response to leukemia inhibitory factor; intestinal stem cell homeostasis; macrophage activation; negative regulation of cytokine production involved in inflammatory response; phosphatidylethanolamine metabolic process; phosphatidylglycerol metabolic process; phosphatidylserine metabolic process; platelet activating factor catabolic process
Cellular component: lysosome; extracellular space; acrosomal vesicle
Molecular function: calcium ion binding; phospholipid binding; phospholipase A2 activity; phospholipase activity; 1-alkyl-2-acetylglycerophosphocholine esterase activity; calcium-dependent phospholipase A2 activity; phospholipase A2 activity (consuming 1,2-dipalmitoylphosphatidylcholine); phospholipase A2 activity consuming 1,2-dioleoylphosphatidylethanolamine)

References
PMID 10531313, PMID 11019817, PMID 11741598